Organism: Drosophila melanogaster
Source: FlyPhoneDB2

Ligand -> receptor pairs (+ joins subunits):
- PGRP-SD -> PGRP-LC (high rank; annotation)

Ligand-side genes: PGRP-SD (Peptidoglycan-recognition protein SD)
Receptor genes: PGRP-LC (Peptidoglycan-recognition protein LC)

Signalling family: IMD signaling pathway